Incenp (MGI:MGI:1313288)
GO-CAM causal activity model. Organism: Mus musculus.

Other statements:
- Incenp (located in central element) [direct assay: PMID 12584241]
- Incenp (located in chromocenter) [direct assay: PMID 19283064]
- Incenp (located in chromosome, centromeric region) [sequence orthology: PMID 11084331]
- Incenp (located in lateral element (part of spermatocyte)) [direct assay: PMID 19283064]
- Incenp (located in midbody) [direct assay: PMID 12584241]
- Incenp (located in synaptonemal complex) [direct assay: PMID 12584241]